RAB4A (Homo sapiens): relations recorded in PhosphoSitePlus

RAB4A has its phosphorylation controlled by CDK1 [PMID 1425574, 24404161].